Reaction: gamma-Hydroxy-3-pyridinebutanoate = 4-oxo-4-(pyridin-3-yl)butanoate
Not balanced or not checked.
Compounds:
- gamma-Hydroxy-3-pyridinebutanoate (MNXM6881; chebi:82573), C9H11NO3, charge 0, SMILES O=C(O)CCC(O)C1=CN=CC=C1
- 4-oxo-4-(pyridin-3-yl)butanoate (MNXM97045; chebi:66942), C9H8NO3, charge -1, SMILES O=C([O-])CCC(=O)C1=CN=CC=C1

The same reaction in each source database:
- ModelSEED: 2 H+ + 3-Succinoylpyridine = gamma-Hydroxy-3-pyridinebutanoate

Names: RXN66-141.c

Source identifiers: ModelSEED rxn26790
MetaNetX MNXR177900
